# RB1-E2F1-DP1 transcriptional repressor complex
Organism: Homo sapiens
Complex Portal accession: CPX-155
Also called: E2F1-DP1-Rb complex; DP1:E2F1:RB1; RB1-E2F1-TFDP1 transcription repressor complex
Assembly: Heterotrimer

Formation of this complex, by binding to RB1 to the E2F1-DP1 transcription factor complex (CPX-175), negatively regulates the G1-S transition by blocking the transactivation domain of E2F1. RB1 dissociates from the complex following hyperphosphorylation by cyclin-dependent kinases.

Gene Ontology: nucleus (GO:0005634); regulation of DNA-templated transcription (GO:0006355); Rb-E2F complex (GO:0035189)

Components:
- RB1 (Retinoblastoma-associated protein, UniProt P06400), 1 copy
- E2F1 (Transcription factor E2F1, UniProt Q01094), 1 copy
- TFDP1 (Transcription factor Dp-1, UniProt Q14186), 1 copy

PDB structures: 2aze
Evidence: physical interaction evidence used in manual assertion (ECO:0000353); intact:EBI-6858227